ASS1 (argininosuccinate synthase 1)
Homo sapiens, OmniPath curated transcription factor targets

Targets, with the resources that list them (3):
- HEBP1 (heme binding protein 1): KEGG
- KLF2 (KLF transcription factor 2): KEGG
- NFE2L2 (NFE2 like bZIP transcription factor 2): KEGG
